# Farnesylcysteine
KEGG compound C19691
Also called: S-(2E,6E)-Farnesyl-L-cysteine; S-trans-trans-Farnesylcysteine

Properties
- Formula: C18H31NO2S
- Exact mass: 325.2076
- Mol weight: 325.51

Reactions
- Farnesylcysteine + Oxygen + H2O <=> 2-trans,6-trans-Farnesal + L-Cysteine + Hydrogen peroxide (R09562, EC 1.8.3.5, 1.8.3.6)
- Protein C-terminal S-farnesyl-L-cysteine methyl ester <=> Farnesylcysteine (R09847)

Pathways
- Terpenoid backbone biosynthesis (map00900)
- Biosynthesis of secondary metabolites (map01110)

Cross-references
- CAS: 68000-92-0
- PubChem: 135626159
